EC 6.2.1.74: 3-amino-5-hydroxybenzoate-[acyl-carrier protein] ligase (BRENDA)
MetaCyc pathways: ansamitocin P biosynthesis; ansatrienin biosynthesis; chaxamycin biosynthesis; mitomycin biosynthesis; naphthomycin biosynthesis; rifamycin B biosynthesis; streptovaricin biosynthesis

Protein:
- mitE (Q9X5R7); Streptomyces lavendulae [Chamberland 2009]
- rifA (O54666); Amycolatopsis mediterranei [Admiraal 2001, Admiraal 2002, Admiraal 2003]

Natural substrates and products:
- ATP + 3-amino-5-hydroxybenzoate + a holo-[acyl-carrier protein] -> 3-amino-5-hydroxybenzoyl-[acyl-carrier protein] + AMP + diphosphate; Amycolatopsis mediterranei [Admiraal 2001]

Substrates and products:
- less than 5% of the activity with 3-amino-5-hydroxybenzoate: 3,5-dihydroxybenzoate, 3-chlorobenzoate, 3-bromobenzoate, benzoate; Amycolatopsis mediterranei [Admiraal 2001]
- ATP + 3,5-diaminobenzoate + a holo-[acyl-carrier protein] -> 3,5-diaminobenzoyl-[acyl-carrier protein] + AMP + diphosphate; Amycolatopsis mediterranei [Admiraal 2001]
- ATP + 3-amino-5-hydroxybenzoate + a holo-[acyl-carrier protein] -> 3-amino-5-hydroxybenzoyl-[acyl-carrier protein] + AMP + diphosphate; Amycolatopsis mediterranei [Admiraal 2002]
- ATP + 3-aminobenzoate + a holo-[acyl-carrier protein] -> 3-aminobenzoyl-[acyl-carrier protein] + AMP + diphosphate; Amycolatopsis mediterranei [Admiraal 2001]
- ATP + 3-hydroxybenzoate + a holo-[acyl-carrier protein] -> 3-hydroxybenzoyl-[acyl-carrier protein] + AMP + diphosphate; Amycolatopsis mediterranei [Admiraal 2001, Admiraal 2002]
- ATP + benzoate + a holo-[acyl-carrier protein] -> benzoyl-[acyl-carrier protein] + AMP + diphosphate; Amycolatopsis mediterranei [Admiraal 2002]

KM:
- 1.1 mM for 3-hydroxybenzoate (pH 7.2, 30°C); Amycolatopsis mediterranei [Admiraal 2002]
- 1.1 mM for benzoate (pH 7.2, 30°C); Amycolatopsis mediterranei [Admiraal 2002]

kcat:
- 0.0018 s-1 for benzoate (pH 7.2, 30°C); Amycolatopsis mediterranei [Admiraal 2002]
- 0.008 s-1 for 3-hydroxybenzoate (pH 7.2, 30°C); Amycolatopsis mediterranei [Admiraal 2002]

kcat/KM:
- 0.00167 mM-1 s-1 for benzoate (pH 7.2, 30°C); Amycolatopsis mediterranei [Admiraal 2002]
- 0.00767 mM-1 s-1 for 3-hydroxybenzoate (pH 7.2, 30°C); Amycolatopsis mediterranei [Admiraal 2002]

Function:
- metabolism (the loading module (LM) of Rif synthetase activates 3-amino-5-hydroxybenzoate (AHB) as AHB-AMP and links it to the phosphopantetheine arm of its thiolation domain (T1). AHB is then transferred across the non-ribosomal peptide synthase interface to the active-site cysteine of the ketosynthase domain of PKS module 1 (M1), and this second intermediate reacts with a methylmalonyl moiety to form an aryl ketide covalently bound to the M1 thiolation domain (T2). Occupancy of the T2 domain of LM-M1 by a methylmalonyl moiety triggers intermodular transfer of benzoate from the T1 domain to the KS domain, and this transthiolation event is fast relative to the initial loading of benzoate onto the T1 domain); Amycolatopsis mediterranei [Admiraal 2003]
- physiological function (during biosynthesis of mitomycin C, MitE catalyzes the reaction between aminohydroxybenzoate-AMP and MmcB to provide an aminohydroxybenzoate-ACP conjugate); Streptomyces lavendulae [Chamberland 2009]
- physiological function (rifamycin synthetase is primed with a 3-amino-5-hydroxybenzoate starter unit by a loading module that contains domains homologous to the adenylation and thiolation domains of nonribosomal peptide synthetases. The thiolation domain requires covalent attachment of the 4'-phosphopantetheine moiety of CoA to a conserved serine to be active. The catalytic models for the mechanism of the adenylation and thiolation didomain involve activation of 3-amino-5-hydroxybenzoate as the aryl-adenylate by the adenylation domain, followed by eventual formation of a covalent aryl thioester enzyme intermediate from attack of either aryl-CoA or the aryl-adenylate by the thiol nucleophile of the phosphopantetheine cofactor of the thiolation domain); Amycolatopsis mediterranei [Admiraal 2001]

Post-translational modification:
- phospholipoprotein (activity requires phosphopantetheinylation of the thiolation domain of RifA); Amycolatopsis mediterranei [Admiraal 2002]

Variants:
- expression of the N-terminal 260 kDa loading and initial elongation modules of rifamycin synthetase; Amycolatopsis mediterranei [Admiraal 2002]
- expression of the N-terminal adenylation and thiolation domain; Amycolatopsis mediterranei [Admiraal 2001]

Application:
- synthesis (preparation of several potential substrates believed to be early biosynthetic intermediates to FR900482 and the mitomycins to reveal the biochemical production of mitomycin C and FR900482); Streptomyces lavendulae [Chamberland 2009]

Names used:
- mitE; Streptomyces lavendulae [Chamberland 2009]
- rifA; Amycolatopsis mediterranei [Admiraal 2001, Admiraal 2002, Admiraal 2003]

References:
[Admiraal 2001] Admiraal, S.; Walsh, C.; Khosla, C. The loading module of rifamycin synthetase is an adenylation - Thiolation didomain with substrate tolerance for substituted benzoates (2001), Biochemistry, 40, 6116-6123 .
[Admiraal 2002] Admiraal, S.; Khosla, C.; Walsh, C. The loading and initial elongation modules of rifamycin synthetase collaborate to produce mixed aryl ketide products (2002), Biochemistry, 41, 5313-5324 .
[Admiraal 2003] Admiraal, S.; Khosla, C.; Walsh, C. A Switch for the transfer of substrate between nonribosomal peptide and polyketide modules of the rifamycin synthetase assembly line (2003), J. Am. Chem. Soc., 125, 13664-13665.
[Chamberland 2009] Chamberland, S.; Grüschow, S.; Sherman, D.; Williams, R. Synthesis of potential early-stage intermediates in the biosynthesis of FR900482 and mitomycin c (2009), Org. Lett., 11, 791-794.